MNXR121462: reaction in the MetaNetX namespace

Reaction: glutathione (MNXM490899) + a 1-(methylsulfanyl)-n-aci-nitroalkane (MNXM730918) = a (Z)-1-(glutathion-S-yl)-N-hydroxy-omega-(methylsulfanyl)alkan-1-imine (MNXM730805) + H2O (WATER)
Not balanced or not checked.

The same reaction in each source database:
- MetaCyc RXN-18170: a 1-(methylsulfanyl)-n-aci-nitroalkane + glutathione => a (Z)-1-(glutathion-S-yl)-N-hydroxy-omega-(methylsulfanyl)alkan-1-imine + H2O
